# 1-O-feruloyl-beta-D-glucose:betanin feruloyltransferase
KEGG reaction R08823

Equation:
Betanin + 1-O-Feruloyl-beta-D-glucose <=> Lampranthin II + D-Glucose

Compounds:
- D-Glucose (C00031, C6H12O6)
- Betanin (C08540, C24H26N2O13)
- Lampranthin II (C08552, C34H34N2O16)
- 1-O-Feruloyl-beta-D-glucose (C17759, C16H20O9)

Substrate-product pairs:
- Betanin / Lampranthin II (RC00041)
- D-Glucose / 1-O-Feruloyl-beta-D-glucose (RC00055)

Pathways:
- Betalain biosynthesis (map00965)
- Metabolic pathways (map01100)
- Biosynthesis of secondary metabolites (map01110)

Enzymes:
- (EC 2.3.1.-)
